Negative regulation of insulin secretion 4 (Mouse)
Organism: Mus musculus
Type: Gene Ontology causal activity model
Gene products: Ffar3, Gnai1

Activities in causal order:
1. G protein-coupled receptor activity, enabled by Ffar3 [PMID 25581519, PMID 26091414]
   occurs in: plasma membrane
   part of: G protein-coupled receptor signaling pathway [PMID 25581519, PMID 26091414, PMID 32073900]
   small-molecule activator (+): propionate [PMID 26091414, PMID 27550964]
   directly positively regulates (+) step 2 (Gnai1 adenylate cyclase inhibitor activity) [PMID 26091414]
2. adenylate cyclase inhibitor activity, enabled by Gnai1 [PMID 26519098]
   occurs in: plasma membrane [PMID 36206333]
   part of: G protein-coupled receptor signaling pathway [PMID 18096703]
   directly negatively regulates (-) step 3 (adenylate cyclase activity) [PMID 18096703]
3. adenylate cyclase activity
   occurs in: plasma membrane
   part of: G protein-coupled receptor signaling pathway [PMID 25581519]
4. G protein-coupled receptor signaling pathway
   occurs in: type B pancreatic cell [PMID 26091414]
   negatively regulates (-) step 5 (insulin secretion) [PMID 25581519]
5. insulin secretion
   occurs in: type B pancreatic cell [PMID 26091414]